Reaction: 5-methoxybenzimidazolylcobamide + H2O = 5-methoxybenzimidazolyl cobamide + phosphate
Mass and charge balanced.

The same reaction in each source database:
- MetaCyc: Coalpha-[alpha-(5-methoxybenzimidazolyl)]-Cobeta-adenosylcobamide 5'-phosphate + H2O => Coalpha-[alpha-(5-methoxybenzimidazolyl)]-Cobeta-adenosylcobamide + phosphate
- ModelSEED: H2O + 5-methoxybenzimidazolylcobamide = Phosphate + 5-methoxybenzimidazolyl cobamide

Names: adenosylcobalamin/alpha-ribazole phosphatase
EC numbers: 3.1.3.73 (adenosylcobalamin/alpha-ribazole phosphatase)
Source identifiers: MetaCyc RXN-19323, ModelSEED rxn46981
MetaNetX MNXR187194
